Pathway: pyridoxal 5'-phosphate biosynthesis
Organism: Staphylococcus carnosus (strain TM300)

Class: Cofactor biosynthesis

Member: Pyridoxal 5'-phosphate synthase subunit PdxS, gene pdxS (Sca_0173), UniProt B9DKX7, EC 4.3.3.6
  aldehydo-D-ribose 5-phosphate + D-glyceraldehyde 3-phosphate + L-glutamine = pyridoxal 5'-phosphate + L-glutamate + phosphate + 3 H2O + H(+) [RHEA:31507]
  Function: Catalyzes the formation of pyridoxal 5'-phosphate from ribose 5-phosphate (RBP), glyceraldehyde 3-phosphate (G3P) and ammonia. The ammonia is provided by the PdxT subunit. Can also use ribulose 5-phosphate and dihydroxyacetone phosphate as substrates, resulting from enzyme-catalyzed isomerization of RBP and G3P, respectively.
  Evidence for the pathway: by sequence model
Member: Pyridoxal 5'-phosphate synthase subunit PdxT, gene pdxT (Sca_0174), UniProt B9DKX8, EC 4.3.3.6, 3.5.1.2
  aldehydo-D-ribose 5-phosphate + D-glyceraldehyde 3-phosphate + L-glutamine = pyridoxal 5'-phosphate + L-glutamate + phosphate + 3 H2O + H(+) [RHEA:31507]
  L-glutamine + H2O = L-glutamate + NH4(+) [RHEA:15889]
  Function: Catalyzes the hydrolysis of glutamine to glutamate and ammonia as part of the biosynthesis of pyridoxal 5'-phosphate. The resulting ammonia molecule is channeled to the active site of PdxS.
  Evidence for the pathway: by sequence model
